MNXR204204: reaction in the MetaNetX namespace

Reaction: H(+) (MNXM1) [side 1] + ADP (MNXM40333) [side 1] + AM1c-glucuronide (cyclosporine) (MNXM744612) [side 1] + phosphate (MNXM9) [side 1] = ATP (MNXM3) [side 1] + AM1c-glucuronide (cyclosporine) (MNXM744612) [side 2] + H2O (WATER) [side 1]
Mass and charge balanced. Transport between compartments.
Compounds:
- H(+) (MNXM1; mnx:PROTON), H, charge 1, SMILES [H+]
- ADP (MNXM40333; chebi:456216), C10H12N5O10P2, charge -3, SMILES NC1=NC=NC2=C1N=CN2[C@@H]1O[C@H](COP(=O)([O-])OP(=O)([O-])[O-])[C@@H](O)[C@H]1O
- AM1c-glucuronide (cyclosporine) (MNXM744612; biggM:am1cglc), C68H119N11O19, charge 0, SMILES CCC1NC(=O)C(C2OC(CCOC3OC(C(=O)O)C(O)C(O)C3O)CC2C)N(C)C(=O)C(C(C)C)N(C)C(=O)C(CC(C)C)N(C)C(=O)C(CC(C)C)N(C)C(=O)C(C)NC(=O)C(C)NC(=O)C(CC(C)C)N(C)C(=O)C(C(C)C)NC(=O)C(CC(C)C)N(C)C(=O)CN(C)C1=O
- phosphate (MNXM9; chebi:43474), HO4P, charge -2, SMILES [H]OP(=O)([O-])[O-]
- ATP (MNXM3; chebi:30616), C10H12N5O13P3, charge -4, SMILES NC1=NC=NC2=C1N=CN2[C@@H]1O[C@H](COP(=O)([O-])OP(=O)([O-])OP(=O)([O-])[O-])[C@@H](O)[C@H]1O
- H2O (WATER; mnx:WATER), H2O, charge 0, SMILES [H]O[H]

The same reaction in each source database:
- VMH AM1CGLCabc: Water [cytosol] + ATP [cytosol] + AM1c-glucuronide (cyclosporine) [extracellular] => h [cytosol] + ADP [cytosol] + hydrogenphosphate [cytosol] + AM1c-glucuronide (cyclosporine) [cytosol]
